Ligand: Psen1
Organism: Mus musculus
Protein name: Presenilin-1

Receptors in cell-cell communication lists:
- Ncstn (Nicastrin): listed by Cain 2020, CellTalkDB, LIANA mouse consensus, NicheNet v1, OmniPath ligrecextra, Skelly 2018; PMID 10993067, 12603837, 17145710, 30598546, 18201567, 37759382, 16641999, 36272978, 38349793, 30630874, 26623517, 30559186, 33373587, 26280335, 29611543, 28351972
- Notch1 (Neurogenic locus notch homolog protein 1): listed by Cain 2020, CellTalkDB, LIANA mouse consensus, NicheNet v1, OmniPath ligrecextra, Skelly 2018; predicted; stimulation; PMID 11518718, 11408475, 10077672, 30598546, 16713569, 10593990, 12374741, 10206645, 28351972
- Notch3 (Neurogenic locus notch homolog protein 3): listed by Cain 2020, CellTalkDB, LIANA mouse consensus, NicheNet v1, OmniPath ligrecextra, Skelly 2018; predicted; stimulation; PMID 11518718
- Notch4 (Neurogenic locus notch homolog protein 4): listed by Cain 2020, CellTalkDB, LIANA mouse consensus, NicheNet v1, OmniPath ligrecextra, Skelly 2018; predicted; stimulation; PMID 11518718
- Notch2 (Neurogenic locus notch homolog protein 2): listed by Cain 2020, CellTalkDB, LIANA mouse consensus, NicheNet v1, OmniPath ligrecextra; predicted; stimulation; PMID 30059908, 11518718
- Cd44 (CD44 antigen): listed by Cain 2020, LIANA mouse consensus, Skelly 2018
- A2APM2: listed by OmniPath ligrecextra; PMID 32196115
- Cdh1 (Cadherin-1): listed by NicheNet v1; predicted
- Cxcr1 (C-X-C chemokine receptor type 1): listed by NicheNet v1; predicted
- Dag1 (Dystroglycan 1): listed by NicheNet v1; predicted
- Ephb2 (Ephrin type-B receptor 2): listed by CellTalkDB; PMID 17428795
- Erbb4 (Receptor tyrosine-protein kinase erbB-4): listed by CellTalkDB; PMID 15746097
- Itgb1 (Integrin beta-1): listed by NicheNet v1; predicted
- Nectin1 (Nectin-1): listed by CellTalkDB; PMID 12376527
- Ngfr (Tumor necrosis factor receptor superfamily member 16): listed by NicheNet v1; predicted
- Npr1 (Atrial natriuretic peptide receptor 1): listed by NicheNet v1; predicted
- Npr3 (Atrial natriuretic peptide receptor 3): listed by NicheNet v1; predicted
- Tgfbr1 (TGF-beta receptor type-1): listed by NicheNet v1; predicted